Regulator: metformin
Type: chemical
Organism: Homo sapiens
Identifier: CHEBI:6801

Targets:
1. metformin (chemical) increases the expression of G6P (protein family) (indirect). PMID 17909097
2. metformin (chemical) increases the expression of G6PC1 (indirect). PMID 17909097
3. metformin (chemical) increases the expression of NR0B2 (indirect). PMID 17909097
4. metformin (chemical) up-regulates the activity of PRKAA1 (indirect). PMID 11602624
5. metformin (chemical) up-regulates PRKAA2 (indirect). PMID 11602624
6. metformin (chemical) down-regulates CRTC2 (indirect). PMID 16308421, PMID 20577053
7. metformin (chemical) down-regulates the quantity of PCK1 (indirect). PMID 17909097
8. metformin (chemical) down-regulates the activity of NDUFS1 by chemical inhibition. PMID 24843020